Pathway figure: Schematic overview of Imd pathway in Drosophila melanogaster
Paper: NF-κB-Like Signaling Pathway REL2 in Immune Defenses of the Malaria Vector Anopheles gambiae. Suzana Zakovic, et al. Front Cell Infect Microbiol. 2017;7:258. PMC5478692, F1
Automatic matches of the figure's words to Homo sapiens gene names (unchecked): FADD, TAB2, CYLD, RHD

Caption: Schematic overview of Imd pathway in Drosophila melanogaster. DAP-type PGNs trigger the activation of Imd signaling by direct interaction with the immune cell. Of Peptido-Glycan Recognition Proteins (PGRPs) that bind these pathogen-derived molecules, transmembrane PGRP-LC is the main receptor linked to activation of Imd pathway (Choe et al., ; Gottar et al., ). Its activity is enhanced in circulation by secreted PGRP-SD and intracellularly by the cytosolic PGRP-LE (Takehana et al., ; Iatsenko et al., ). Both proteins can directly bind DAP-PGNs and promote PGRP-LC activity. Another extracellular PGN-binding protein PGRP-LB antagonizes PGRP-LC activity by scavenging PGNs in circulation (Zaidman-Rémy et al., ). PGN binding induces conformational changes in PGRP-LC that promotes recruitment of the death domain-containing proteins Imd, FADD and DREDD caspase from the nucleus to the plasma membrane, and it is followed by subsequent polyubiquitination of DREDD by ubiquitin E3 ligase IAP2, cleavage of Imd by DREDD and exposure of K63 site for polyubiquitination by IAP2 and E2 conjugating enzymes Bendless, Effete and Uev1a (Paquette et al., ; Meinander et al., ). The K63-polyubiquitin chains, most likely, serve as activators of TAK1 kinase via the ubiquitin-binding domain of its regulatory protein TAB2 (Paquette et al., ). TAK1/TAB2 complex phosphorylates IKK complex, which consists of β and γ subunits. IKKβ further phosphorylates the NF-κB-like transcription factor Relish, while a regulatory IKKγ subunit regulates DREDD-mediated cleavage of Relish (Ertürk-Hasdemir et al., ). Relish consists of the Rel Homology Domain (RHD) and the inhibitory ankyrin-repeat rich domain (ANK) (Dushay et al., ). DREDD caspase cleaves the ANK domain from RHD. RHD translocates to the nucleus and initiates transcription of target genes. Caspar acts as a negative regulator of the pathway by inhibiting DREDD-dependent cleavage of Relish (Kim et al., ). Immunomodulatory cytokine Diedel restrains deleterious non-canonical activation of Imd in presence and absence of viral infection (Lamiable et al., ). Receptor that activates the pathway to viruses is not yet known However, epistasis analyses placed Diedel function between Imd and IKKγ, as mutants for both Diedel and Imd were more prone to spontaneous pathogenesis than Diedel/IKKγ double mutants (Lamiable et al., ). Additionally, activation of the pathway is held in check by other factors, including CYLD, Dnr1, and Pirk. Finally, transcriptional activity of Relish is regulated at the chromatin level through interactions with a nuclear co-factor Akirin and BAP60 component of Brahma chromatin remodeling complex. Akirin recruits BAP60 complex to promoters of a subset of Relish effector genes and hence regulates their transcription (Goto et al., ; Bonnay et al., ). Positive and inhibitory interactions are depicted with → and |–, respectfully; black—well established, and red—yet unknown interactions. Color coding highlights our current knowledge on the pathway in Anopheles gambiae. Confirmed pathway components are indicated in color. Components depicted in gray represent orthologs identified by genomic searches, but whose function was not experimentally validated. Components in gray with dashed lines are absent in A. gambiae.
